Coenzyme A biosynthesis in Deinococcus radiodurans (strain ATCC 13939 / DSM 20539 / JCM 16871 / CCUG 27074 / LMG 4051 / NBRC 15346 / NCIMB 9279 / VKM B-1422 / R1)

Class: Cofactor biosynthesis

Sub-pathway: CoA from (R)-pantothenate
Step 1 of 5: Type III pantothenate kinase, gene coaX (DR_0461), UniProt Q9RX54, EC 2.7.1.33
  (R)-pantothenate + ATP = (R)-4'-phosphopantothenate + ADP + H(+) [RHEA:16373]
  Cofactors: NH4(+), K(+)
  Location: Cytoplasm
  Function: Catalyzes the phosphorylation of pantothenate (Pan), the first step in CoA biosynthesis.
  Evidence for the pathway: by sequence model
Step 4 of 5: Phosphopantetheine adenylyltransferase, gene coaD (DR_0642), UniProt Q9RWM4, EC 2.7.7.3
  (R)-4'-phosphopantetheine + ATP + H(+) = 3'-dephospho-CoA + diphosphate [RHEA:19801]
  Cofactors: Mg(2+)
  Location: Cytoplasm
  Evidence for the pathway: by sequence model
Step 5 of 5: Dephospho-CoA kinase, gene coaE (DR_1892), UniProt Q9RT73, EC 2.7.1.24
  3'-dephospho-CoA + ATP = ADP + CoA + H(+) [RHEA:18245]
  Location: Cytoplasm
  Evidence for the pathway: by sequence model
